Pathway figure: Pathways leading to oxidative stress in PD and the modulation by PD-related genes
Paper: Oxidative Stress in Genetic Mouse Models of Parkinson's Disease. Mustafa Varçin, et al. Oxid Med Cell Longev. 2012;2012:624925. PMC3399377, Figure 1

Caption: Pathways leading to oxidative stress in PD and the modulation by PD-related genes. Different pathways contribute to high levels of oxidative stress in dopaminergic neurons, including impaired DA handling (1), mitochondrial dysfunction (2), and neuroinflammation (3). As further discussed in the text, alterations in PD genes can potentiate all these impairments and, therefore, lead to enhanced levels of oxidative stress (see ). UPS dysfunction (4), another important pathogenic pathway in PD, can contribute to the damaging effects of α-syn, due to improper degradation of α-syn mutants or oligomers. Abbreviations: ACO: aconitase, CYT: cytosolic, DA: dopamine, iNOS: inducible nitric oxide synthase, PHOX: NADPH oxidase, UPS: ubiquitin proteasome system, UCP: uncoupling proteins, VESIC: vesicular.
